De novo pyrimidine deoxyribonucleotide biosynthesis
Source: PANTHER, through Pathway Commons. Organism: Homo sapiens.
Genes (12): ADAT2, DSCAML1, DTYMK, DUT, NME1, NME2, NME3, NME4, RRM1, RRM2, RRM2B, TYMS
Small molecules (13): 7,8-dihydroxyflavone; CDP; TTP; UDP; UTP(4-); ammonia; dCDP; dCTP; dTDP; dTMP; dUMP; dUTP; thiol
Pathway Commons derived these pairs by rule from the database's reactions. Any PMIDs belong to those reactions, and may not test the pair.

Network:
ADAT2 catalyses a step that precedes the step catalysed by DUT.
DSCAML1 catalyses a step that precedes the step catalysed by ADAT2, DUT.
DTYMK catalyses a step that precedes the step catalysed by DSCAML1; NME1, NME2 [PMID 8024690, 8967971, 9924799, 10585400]; NME3 [PMID 8024690, 8967971, 10585400]; NME4 [PMID 8024690, 8967971, 9098850, 10585400].
DUT catalyses a step that precedes the step catalysed by TYMS [PMID 2656695, 8631816].
Each of NME1, NME2 catalyses a step that precedes the step catalysed by ADAT2; DUT [PMID 7050910, 8631816, 9070952, 9924799, 12799180].
NME3 catalyses a step that precedes the step catalysed by ADAT2; DUT [PMID 8631816].
NME4 catalyses a step that precedes the step catalysed by ADAT2; DUT [PMID 8631816, 9070952, 9098850, 9099850, 12799180].
Each of RRM1, RRM2 catalyses a step that precedes the step catalysed by DSCAML1; NME1, NME2 [PMID 9924799, 14729598, 16376858]; NME3 [PMID 14729598, 16376858]; NME4 [PMID 9098850, 9099850, 16376858].
RRM2B catalyses a step that precedes the step catalysed by DSCAML1, NME3; NME1, NME2 [PMID 6997299, 7050910, 8483833, 9924799]; NME4 [PMID 9098850, 9099850].
TYMS catalyses a step that precedes the step catalysed by DTYMK [PMID 2243092, 2656695, 8024690, 14967037].
dCTP is consumed under control of ADAT2.
dTMP is consumed under control of DTYMK.
Each of CDP, UDP, thiol is consumed under control of RRM1, RRM2, RRM2B.
dUMP is consumed under control of TYMS.
dUTP is consumed under control of DUT [PMID 8631816, 9070952, 12799180].
Each of dTDP, dCDP is consumed under control of DSCAML1, NME1, NME2, NME3, NME4.
dCTP is used to produce ammonia, dUTP.
dTMP is used to produce dTDP.
Each of CDP, thiol is used to produce dCDP.
dUMP is used to produce 7,8-dihydroxyflavone, dTMP.
dUTP is used to produce dUMP.
dTDP is used to produce TTP.
dCDP is used to produce dCTP.
UTP(4-) is used to produce dUTP [PMID 6121703, 6997299, 8074691, 8483833].
ADAT2 controls production of ammonia [PMID 25916855]; dUTP.
Each of DSCAML1, NME3 controls production of TTP, dCTP, dUTP.
DTYMK controls production of dTDP.
DUT controls production of dUMP.
Each of NME1, NME2 controls production of dCTP, dUTP [PMID 7050910]; TTP.
NME4 controls production of dCTP, dUTP [PMID 9099850]; TTP.
Each of RRM1, RRM2, RRM2B controls production of dCDP.
TYMS controls production of 7,8-dihydroxyflavone, dTMP.
Each of CDP, UDP reacts with thiol.